RHEA:45868: 9-decenoyl-CoA + 2 malonyl-CoA + 2 H(+) = 4-hydroxy-6-(non-8-en-1-yl)-pyran-2-one + 2 CO2 + 3 CoA

Left side:
- 9-decenoyl-CoA [9-decenoyl-CoA(4−)]: CHEBI:84214; formula C31H48N7O17P3S, charge -4; SMILES C=CCCCCCCCC(=O)SCCNC(=O)CCNC(=O)[C@H](O)C(C)(C)COP(=O)([O-])OP(=O)([O-])OC[C@H]1O[C@@H](n2cnc3c(N)ncnc32)[C@H](O)[C@@H]1OP(=O)([O-])[O-]
- 2 x malonyl-CoA [malonyl-CoA(5−)]: CHEBI:57384; formula C24H33N7O19P3S, charge -5; SMILES CC(C)(COP(=O)([O-])OP(=O)([O-])OC[C@H]1O[C@@H](n2cnc3c(N)ncnc32)[C@H](O)[C@@H]1OP(=O)([O-])[O-])[C@@H](O)C(=O)NCCC(=O)NCCSC(=O)CC(=O)[O-]
- 2 x H(+) [hydron]: CHEBI:15378; formula H, charge 1; SMILES [H+]
Right side:
- 4-hydroxy-6-(non-8-en-1-yl)-pyran-2-one: CHEBI:85479; formula C14H20O3, charge 0; SMILES C=CCCCCCCCc1cc(O)cc(=O)o1
- 2 x CO2 [carbon dioxide]: CHEBI:16526; formula CO2, charge 0; SMILES O=C=O
- 3 x CoA [coenzyme A(4−)]: CHEBI:57287; formula C21H32N7O16P3S, charge -4; SMILES CC(C)(COP(=O)([O-])OP(=O)([O-])OC[C@H]1O[C@@H](n2cnc3c(N)ncnc32)[C@H](O)[C@@H]1OP(=O)([O-])[O-])[C@@H](O)C(=O)NCCC(=O)NCCS
Reaction SMILES (left to right): C=CCCCCCCCC(=O)SCCNC(=O)CCNC(=O)[C@H](O)C(C)(C)COP(=O)([O-])OP(=O)([O-])OC[C@H]1O[C@@H](N2C=NC3=C2N=CN=C3N)[C@H](O)[C@@H]1OP(=O)([O-])[O-].CC(C)(COP(=O)([O-])OP(=O)([O-])OC[C@H]1O[C@@H](N2C=NC3=C2N=CN=C3N)[C@H](O)[C@@H]1OP(=O)([O-])[O-])[C@@H](O)C(=O)NCCC(=O)NCCSC(=O)CC(=O)[O-].CC(C)(COP(=O)([O-])OP(=O)([O-])OC[C@H]1O[C@@H](N2C=NC3=C2N=CN=C3N)[C@H](O)[C@@H]1OP(=O)([O-])[O-])[C@@H](O)C(=O)NCCC(=O)NCCSC(=O)CC(=O)[O-].[H+].[H+]>>C=CCCCCCCCC1=CC(O)=CC(=O)O1.O=C=O.O=C=O.CC(C)(COP(=O)([O-])OP(=O)([O-])OC[C@H]1O[C@@H](N2C=NC3=C2N=CN=C3N)[C@H](O)[C@@H]1OP(=O)([O-])[O-])[C@@H](O)C(=O)NCCC(=O)NCCS.CC(C)(COP(=O)([O-])OP(=O)([O-])OC[C@H]1O[C@@H](N2C=NC3=C2N=CN=C3N)[C@H](O)[C@@H]1OP(=O)([O-])[O-])[C@@H](O)C(=O)NCCC(=O)NCCS.CC(C)(COP(=O)([O-])OP(=O)([O-])OC[C@H]1O[C@@H](N2C=NC3=C2N=CN=C3N)[C@H](O)[C@@H]1OP(=O)([O-])[O-])[C@@H](O)C(=O)NCCC(=O)NCCS
Status: approved, chemically balanced.

Enzymes curated in Swiss-Prot (1 proteins, 1 organisms):
- Mycobacterium tuberculosis (strain ATCC 25618 / H37Rv): pks18, Alpha-pyrone synthesis polyketide synthase-like Pks18 (P9WPF1; physiological direction left-to-right; experimental; PMID:15984864)

Literature: PMID:15984864
